RGS7: innate immunity interactions
Curated in InnateDB. Organism: Homo sapiens.

- PLCG1 interacts with RGS7 (physical association). peptide array, PMID 17474147